Vitamin B12 (cpd03424) in ModelSEED biochemistry

formula C62H90CoN13O14PR, charge 2, mass 1315.0; SMILES [*][Co+][N]1/C2=C(/C)C3=[NH+]/C(=C\C4=[NH+]/C(=C(/C)C5=N[C@@](C)(C1[C@H](CC(N)=O)[C@@]2(C)CCC(=O)NC[C@@H](C)OP(=O)([O-])O[C@H]1[C@@H](O)[C@@H](n2cnc6cc(C)c(C)cc62)O[C@@H]1CO)[C@@](C)(CC(N)=O)[C@@H]5CCC(N)=O)[C@@](C)(CC(N)=O)[C@@H]4CCC(N)=O)C(C)(C)[C@@H]3CCC(N)=O

Synonyms: Cob(III)alamin; Cobalamin (III)

KEGG C05776

Formed in:
- NAD + H+ + 2 Vitamin B12r <=> NADH + 2 Vitamin B12 (rxn00073)
- NADP + HCN + Cbl <=> NADPH + Vitamin B12 (rxn02152)
- ATP + GTP + Cobinamide + alpha-Ribazole <=> ADP + PPi + 2 H+ + GMP + Vitamin B12 (rxn03386)
- H2O [inside] + ATP [inside] + Vitamin B12 [outside] => ADP [inside] + Phosphate [inside] + H+ [inside] + Vitamin B12 [inside] (rxn05187)
Consumed in:
- NADPH + 2 Vitamin B12 <=> NADP + H+ + 2 Vitamin B12r (rxn00081)
- Vitamin B12 + 2-Hydroxypropylphosphonate <=> 3 H+ + Phosphonoacetaldehyde + Methylcobalamin (rxn06884, EC 2.1.1.-)